L-histidine biosynthesis in Neisseria meningitidis serogroup C (strain 053442)

Class: Amino-acid biosynthesis

Sub-pathway: L-histidine from 5-phospho-alpha-D-ribose 1-diphosphate
Step 1 of 9: ATP phosphoribosyltransferase regulatory subunit, gene hisZ (NMCC_0778), UniProt A9M3P6
  Location: Cytoplasm
  Function: Required for the first step of histidine biosynthesis. May allow the feedback regulation of ATP phosphoribosyltransferase activity by histidine.
  Evidence for the pathway: by sequence model
Step 4 of 9: 1-(5-phosphoribosyl)-5-[(5-phosphoribosylamino)methylideneamino] imidazole-4-carboxamide isomerase, gene hisA (NMCC_0577), UniProt A9M2Q6, EC 5.3.1.16
  1-(5-phospho-beta-D-ribosyl)-5-[(5-phospho-beta-D-ribosylamino)methylideneamino]imidazole-4-carboxamide = 5-[(5-phospho-1-deoxy-D-ribulos-1-ylimino)methylamino]-1-(5-phospho-beta-D-ribosyl)imidazole-4-carboxamide [RHEA:15469]
  Location: Cytoplasm
  Evidence for the pathway: by sequence model
Step 5 of 9: Imidazole glycerol phosphate synthase subunit HisF, gene hisF (NMCC_0576), UniProt A9M2Q5, EC 4.3.2.10
  5-[(5-phospho-1-deoxy-D-ribulos-1-ylimino)methylamino]-1-(5-phospho-beta-D-ribosyl)imidazole-4-carboxamide + L-glutamine = D-erythro-1-(imidazol-4-yl)glycerol 3-phosphate + 5-amino-1-(5-phospho-beta-D-ribosyl)imidazole-4-carboxamide + L-glutamate + H(+) [RHEA:24793]
  Location: Cytoplasm
  Evidence for the pathway: by sequence model
Step 6 of 9: Imidazoleglycerol-phosphate dehydratase, gene hisB (NMCC_1487), UniProt A9M186, EC 4.2.1.19
  D-erythro-1-(imidazol-4-yl)glycerol 3-phosphate = 3-(imidazol-4-yl)-2-oxopropyl phosphate + H2O [RHEA:11040]
  Location: Cytoplasm
  Evidence for the pathway: by sequence model
Step 7 of 9: Histidinol-phosphate aminotransferase, gene hisC (NMCC_1486), UniProt A9M185, EC 2.6.1.9
  L-histidinol phosphate + 2-oxoglutarate = 3-(imidazol-4-yl)-2-oxopropyl phosphate + L-glutamate [RHEA:23744]
  Cofactors: pyridoxal 5'-phosphate
  Evidence for the pathway: by sequence model
